Reaction: NAD+ + Myristoyl-CoA <-> NADH + H+ + trans-Tetradec-2-enoyl-CoA (SABIO-RK)